# KAT6B (lysine acetyltransferase 6B)

Organism: Homo sapiens
Source: CollecTRI
Content: signed transcription factor to target gene interactions collected from curated and text-mined resources

Activated targets (1):
- RUNX2 (RUNX family transcription factor 2): GOA; PMID 11965546

Targets with no sign in the literature, counted as activated by default (7):
- MYBL2 (MYB proto-oncogene like 2): ExTRI; PMID 12397079
- KDM1B (lysine demethylase 1B): ExTRI; PMID 22951486
- FLT3 (fms related receptor tyrosine kinase 3): ExTRI; PMID 22514634
- CCL3 (C-C motif chemokine ligand 3): ExTRI; PMID 9885903
- KAT6B (lysine acetyltransferase 6B): ExTRI; PMID 22331353
- SPP1 (secreted phosphoprotein 1): ExTRI; PMID 11861425
- SMARCA2 (SWI/SNF related BAF chromatin remodeling complex subunit ATPase 2): ExTRI; PMID 23524580
